# PhrR regulon

Organism: Vibrio vulnificus CMCP6
Source: RegPrecise 3
Regulator type: Transcription factor
Regulation mode: repressor
Size: 12 genes in 2 operons
Method: comparative genomics reconstruction; positions are relative to the first gene's start codon

Regulated operons:
Operon COG3272-phrR-phr-ykuD
  Sites: TGTACAAAAAAAATATTTGTACA at -81 (score 6.7); TGTACAAGTAATTTTTTTGTACA at -35 (score 6.7)
  COG3272 (VV21541): COG1683: Uncharacterized conserved protein / COG3272: Hypothetical protein YbgA
  phrR (VV21542): Transcriptional regulator, MerR family, associated with photolyase
  phr (VV21543): Deoxyribodipyrimidine photolyase (EC 4.1.99.3)
  ykuD (VV21544): L,D-transpeptidase catalytic domain
Operon PF07366-PF00106-PF01593-PF07103-PF02353-PF11086-FIG026291-FIG002577
  Site: TATACAAAAAAACAATCGGTATA at -93 (score 5.5)
  PF07366 (VV1_2936): Protein of unknown function DUF1486
  PF00106 (VV1_2935): Oxidoreductase, short-chain dehydrogenase/reductase family (EC 1.1.1.-)
  PF01593 (VV1_2934): Flavin containing amine oxidoreductase
  PF07103 (VV1_2933): Protein of unknown function DUF1365
  PF02353 (VV1_2932): S-adenosyl-L-methionine dependent methyltransferase, similar to cyclopropane-fatty-acyl-phospholipid synthase
  PF11086 (VV1_2931): Protein of unknown function DUF2878
  FIG026291 (VV1_2930): FIG026291: Hypothetical periplasmic protein
  FIG002577 (VV1_2929): FIG002577: Putative lipoprotein precursor

Biological process: Light-dependent DNA repair
Effector: Heat shock; Adenosylcobalamin
Regulator family: MerR
Regulator locus tag: VV21542
Regulog: PhrR - Vibrionales
